MTAP pathway. a
Metabolic rewiring and redox alterations in malignant pleural mesothelioma. Loredana Urso, et al. Br J Cancer. 2020 Jan 7;122(1):52-61. PMC6964675, F4

Schematic diagram of the MTAP pathway. a. 5′-methylthioadenosine phosphorylase (MTAP) converts MTA into adenine and 5-methylthioribose-1-phosphate (5-MTR-1-P). b. Loss of MTAP results in accumulation of MTA, which inhibits protein arginine transferase 5 (PRMT5), an enzyme involved in the methylation of Sm proteins and histones.
